PKLR: innate immunity interactions
Curated in InnateDB. Organism: Homo sapiens.

AR physically interacts with PKLR (physical interaction; AR as transcription factor, PKLR as transcription factor). coimmunoprecipitation, epithelial cell, prostate cancer cell line, PMID 17011549